DDX43: innate immunity interactions
Curated in InnateDB. Organism: Homo sapiens.

APP interacts with DDX43 (physical association). protein array, PMID 21832049